OptFlux repository model iVW583: Galactose metabolism
Organism: an organism that the file does not name
51 reactions and 15 genes.

1. alpha-galactosidase (129), EC 3.2.1.22
   EPM <=> GLAC + MAN  (cytoplasm)
   Genes: Contig1726.orf4

2. alpha-galactosidase (131), EC 3.2.1.22
   GGL <=> GL + GLAC  (cytoplasm)
   Genes: Contig1726.orf4

3. alpha-galactosidase (138), EC 3.2.1.22
   GGL <=> GL + GLAC  (cytoplasm)
   Genes: Contig1743.orf2

4. alpha-galactosidase (145), EC 3.2.1.22
   GGL <=> GL + GLAC  (cytoplasm)
   Genes: Contig1909.orf7

5. alpha-galactosidase (152), EC 3.2.1.22
   GGL <=> GL + GLAC  (cytoplasm)
   Genes: Contig1924.orf3

6. alpha-galactosidase (159), EC 3.2.1.22
   GGL <=> GL + GLAC  (cytoplasm)
   Genes: Contig1973.orf8

7. alpha-galactosidase (166), EC 3.2.1.22
   GGL <=> GL + GLAC  (cytoplasm)
   Genes: Contig2037.orf6

8. alpha-galactosidase (133), EC 3.2.1.22
   MELT <=> GLAC + SOT  (cytoplasm)
   Genes: Contig1726.orf4

9. alpha-galactosidase (136), EC 3.2.1.22
   EPM <=> GLAC + MAN  (cytoplasm)
   Genes: Contig1743.orf2

10. alpha-galactosidase (140), EC 3.2.1.22
   MELT <=> GLAC + SOT  (cytoplasm)
   Genes: Contig1743.orf2

11. alpha-galactosidase (143), EC 3.2.1.22
   EPM <=> GLAC + MAN  (cytoplasm)
   Genes: Contig1909.orf7

12. alpha-galactosidase (147), EC 3.2.1.22
   MELT <=> GLAC + SOT  (cytoplasm)
   Genes: Contig1909.orf7

13. alpha-galactosidase (150), EC 3.2.1.22
   EPM <=> GLAC + MAN  (cytoplasm)
   Genes: Contig1924.orf3

14. alpha-galactosidase (154), EC 3.2.1.22
   MELT <=> GLAC + SOT  (cytoplasm)
   Genes: Contig1924.orf3

15. alpha-galactosidase (157), EC 3.2.1.22
   EPM <=> GLAC + MAN  (cytoplasm)
   Genes: Contig1973.orf8

16. alpha-galactosidase (161), EC 3.2.1.22
   MELT <=> GLAC + SOT  (cytoplasm)
   Genes: Contig1973.orf8

17. alpha-galactosidase (164), EC 3.2.1.22
   EPM <=> GLAC + MAN  (cytoplasm)
   Genes: Contig2037.orf6

18. alpha-galactosidase (168), EC 3.2.1.22
   MELT <=> GLAC + SOT  (cytoplasm)
   Genes: Contig2037.orf6

19. alpha-galactosidase (130), EC 3.2.1.22
   GALACTINOL => GLAC + MI  (cytoplasm)
   Genes: Contig1726.orf4

20. alpha-galactosidase (132), EC 3.2.1.22
   MELI => GLAC + GLC  (cytoplasm)
   Genes: Contig1726.orf4

21. alpha-galactosidase (135), EC 3.2.1.22
   STACHYOSE => GLAC + RAF  (cytoplasm)
   Genes: Contig1726.orf4

22. alpha-galactosidase (134), EC 3.2.1.22
   RAF => GLAC + SUC  (cytoplasm)
   Genes: Contig1726.orf4

23. alpha-glucosidase (127), EC 3.2.1.20
   SUC => FRU + GLC  (cytoplasm)
   Genes: Contig1843.orf6

24. alpha-glucosidase (128), EC 3.2.1.20
   SUC => FRU + GLC  (cytoplasm)
   Genes: Contig1979.orf4

25. alpha-galactosidase (141), EC 3.2.1.22
   RAF => GLAC + SUC  (cytoplasm)
   Genes: Contig1743.orf2

26. alpha-galactosidase (148), EC 3.2.1.22
   RAF => GLAC + SUC  (cytoplasm)
   Genes: Contig1909.orf7

27. alpha-galactosidase (155), EC 3.2.1.22
   RAF => GLAC + SUC  (cytoplasm)
   Genes: Contig1924.orf3

28. alpha-galactosidase (162), EC 3.2.1.22
   RAF => GLAC + SUC  (cytoplasm)
   Genes: Contig1973.orf8

29. alpha-galactosidase (169), EC 3.2.1.22
   RAF => GLAC + SUC  (cytoplasm)
   Genes: Contig2037.orf6

30. alpha-galactosidase (137), EC 3.2.1.22
   GALACTINOL => GLAC + MI  (cytoplasm)
   Genes: Contig1743.orf2

31. alpha-galactosidase (139), EC 3.2.1.22
   MELI => GLAC + GLC  (cytoplasm)
   Genes: Contig1743.orf2

32. alpha-galactosidase (142), EC 3.2.1.22
   STACHYOSE => GLAC + RAF  (cytoplasm)
   Genes: Contig1743.orf2

33. alpha-galactosidase (144), EC 3.2.1.22
   GALACTINOL => GLAC + MI  (cytoplasm)
   Genes: Contig1909.orf7

34. alpha-galactosidase (146), EC 3.2.1.22
   MELI => GLAC + GLC  (cytoplasm)
   Genes: Contig1909.orf7

35. alpha-galactosidase (149), EC 3.2.1.22
   STACHYOSE => GLAC + RAF  (cytoplasm)
   Genes: Contig1909.orf7

36. alpha-galactosidase (151), EC 3.2.1.22
   GALACTINOL => GLAC + MI  (cytoplasm)
   Genes: Contig1924.orf3

37. alpha-galactosidase (153), EC 3.2.1.22
   MELI => GLAC + GLC  (cytoplasm)
   Genes: Contig1924.orf3

38. alpha-galactosidase (156), EC 3.2.1.22
   STACHYOSE => GLAC + RAF  (cytoplasm)
   Genes: Contig1924.orf3

39. alpha-galactosidase (158), EC 3.2.1.22
   GALACTINOL => GLAC + MI  (cytoplasm)
   Genes: Contig1973.orf8

40. alpha-galactosidase (160), EC 3.2.1.22
   MELI => GLAC + GLC  (cytoplasm)
   Genes: Contig1973.orf8

41. alpha-galactosidase (163), EC 3.2.1.22
   STACHYOSE => GLAC + RAF  (cytoplasm)
   Genes: Contig1973.orf8

42. alpha-galactosidase (165), EC 3.2.1.22
   GALACTINOL => GLAC + MI  (cytoplasm)
   Genes: Contig2037.orf6

43. alpha-galactosidase (167), EC 3.2.1.22
   MELI => GLAC + GLC  (cytoplasm)
   Genes: Contig2037.orf6

44. alpha-galactosidase (170), EC 3.2.1.22
   STACHYOSE => GLAC + RAF  (cytoplasm)
   Genes: Contig2037.orf6

45. beta-galatosidase (171), EC 3.2.1.23
   LACTOSE => GLAC + GLC  (cytoplasm)
   Genes: Contig1432.orf2

46. 6-phospho-beta-galactosidase (172), EC 3.2.1.85
   LAC6P <=> bDGLC + GAL6P  (cytoplasm)
   Genes: Contig2055.orf14

47. 6-phospho-beta-galactosidase (173), EC 3.2.1.85
   LAC6P <=> bDGLC + GAL6P  (cytoplasm)
   Genes: Contig1135.orf2

48. 6-phospho-beta-galactosidase (174), EC 3.2.1.85
   LAC6P <=> bDGLC + GAL6P  (cytoplasm)
   Genes: Contig1214.orf1

49. 6-phospho-beta-galactosidase (175), EC 3.2.1.85
   LAC6P <=> bDGLC + GAL6P  (cytoplasm)
   Genes: Contig1990.orf1

50. 6-phospho-beta-galactosidase (176), EC 3.2.1.85
   LAC6P <=> bDGLC + GAL6P  (cytoplasm)
   Genes: Contig2099.orf19

51. UDP-glucose 4-epimerase (177), EC 5.1.3.2
   UDPG <=> UDPGAL  (cytoplasm)
   Genes: Contig831.orf1

Genes: Contig1843.orf6, Contig1979.orf4, Contig1726.orf4, Contig1743.orf2, Contig1909.orf7, Contig1924.orf3, Contig1973.orf8, Contig2037.orf6, Contig1432.orf2, Contig2055.orf14, Contig1135.orf2, Contig1214.orf1, Contig1990.orf1, Contig2099.orf19, Contig831.orf1